Chlorophyll A
Rattus norvegicus, Comparative Toxicogenomics Database, MeSH D000077194

Chlorophyll A results in increased expression of protein:
- Nos3, Vegfa (PMID 30096597)
- Gpt (PMID 30847814)

Chlorophyll A results in decreased expression of protein:
- Cat, Sod1 (PMID 30847814)

Effects on cell and tissue processes:
- Chlorophyll A affects nitric oxide metabolic process, in Macrophages (PMID 30096597)
- Chlorophyll A affects nitric oxide metabolic process, in Serum (PMID 30096597)
- [Chlorophyll A affects nitric oxide metabolic process] which results in decreased abundance of Nitric Oxide, in Macrophages (PMID 30096597)
- [Chlorophyll A affects nitric oxide metabolic process] which results in increased abundance of Nitric Oxide, in Serum (PMID 30096597)
- Chlorophyll A results in decreased phagocytosis, in Macrophages (PMID 30096597)
- Chlorophyll A results in increased positive regulation of apoptotic process, in Liver, Hepatocytes (PMID 30847814)
- Chlorophyll A results in increased positive regulation of inflammatory response, in Liver, Hepatocytes (PMID 30847814)
- Chlorophyll A results in increased positive regulation of necrotic cell death, in Kidney, Kidney Tubules (PMID 30847814)
